id1 (ZFIN:ZDB-GENE-990415-96)
GO-CAM causal activity model. Organism: Danio rerio.

Annotated activities:
- id1 acts causally upstream of or within negative regulation of neurogenesis [mutant phenotype: PMID 25376791]
- id1 acts causally upstream of or within regulation of neuron differentiation [genetic interaction: PMID 25948585]